VARS1
Type: protein
Organism: Homo sapiens
Identifier: P26640
Protein name: Valine--tRNA ligase

Curated causal relations that act on it:
1. QRICH1 (Transcriptional regulator QRICH1) increases the expression of VARS1 by transcriptional regulation.
  Evidence (PMID 33384352; Homo sapiens): QRICH1 promotes the expression of translation-related genes. our combined ChIP-seq and RNA-seq analyses identified that QRICH1 and ATF4 were enriched at the promoters of these specific tRNA synthetases, and that ER stress positively regulated their transcription (Fig. 4I). Together, these findings suggest that QRICH1 and ATF4 modulate tRNA metabolic processes to promote secreted protein synthesis during ER stress.